Relations of Homo sapiens L-Fucose 1-phosphate in INOH, through Pathway Commons
These relations were computed from reaction records, so a cited paper may support only one of the underlying steps. Where INOH names a whole class, such as kinases, every member is listed, tested or not.

L-Fucose 1-phosphate is produced from Diphosphate.